The ubiquitin-proteasome pathway
Advances in the Understanding of Mechanisms and Therapeutic Use of Bortezomib. Taskeen Mujtaba, et al. Discov Med. ;12(67):471-480. PMC4139918, F1

The ubiquitin-proteasome pathway. Target proteins of the proteasome are tagged with polyubiquitin molecules in an ATP-dependent process through E1, E2, and E3 ligases. Polyubiquitinated proteins are then recognized by the 19S regulatory complex of the 26S proteasome and fed into the 20S catalytic core for degradation and the ubiquitin molecules recycled. The 20S proteasome contains four stacked rings (αββα): α subunits serve as a gate to regulate protein entry while the β subunits possess the enzymatic activities.

Candidate Homo sapiens genes, from OCR of the figure and alias matching: ATP8A2, CTAA1, LNPEP, SERPINB6, HACD1, CAP1, SORBS1, BRD4, CAP2, PSMA1, PSMA2, PSMA3, PSMA4, PSMA5, PSMA6, PSMA7, PSMA8, PSMB1, PSMB10, PSMB2, PSMB3, PSMB4, PSMB5, PSMB6, PSMB7, PSMB8, PSMB9, PSMC1, PSMC2, PSMC3, PSMC4, PSMC5, PSMC6, PSMD1, PSMD10, PSMD11, PSMD12, PSMD13, PSMD14, PSMD2, PSMD3, PSMD4, PSMD5, PSMD6, PSMD7, PSMD8, PSMD9, PSME1, PSME2, PSME3, PSMF1, SEM1, USP5, SMC3
